Torsades de Pointes leads to Sudden cardiac death
Key event relationship 2542, AOP-Wiki
Upstream event: Torsades de Pointes
Downstream event: Sudden cardiac death

Part of:
- hERG channel blockade leading to sudden cardiac death (AOP 433)